SynGO synapse annotation of Cabp1
GO-CAM causal activity model. Organism: Rattus norvegicus.
Rationale: Fig.7: Immunoperoxidase electron microscopical localisation of Caldendrin in rat cerebral cortex. In the parietal cortex (A-C) cytoplasmic labeling was frequently observed in large to small dendritic pro files (d in A) throughout the cortical layers (see light microscopical results). In synaptic areas, caldendrin immunoreactivity in different cortical layers was exclusively localised postsynaptically (see arrows) in asymmetrical glutamatergic synapses. Labeled synapses (arrows) were either large, complex synapses (A and B), or smaller spine synapses (C). Note that immunopositive synapses are found in close neighbourhood together with unlabeled synapses of the same morphological type (marked by asterisks). (D) In immunopositive putative interneuron dendrites (receiving several asymmetrical synapses) the DAB reaction product displayed - in contrast to all other examples shown-no tendency of being distributed toward the postsynaptic densities asterisks). (E) Occasionally, two synapses on the same target structure and in close neighbourhood were observed to be immunopositive and immunonegative, respectively, for caldendrin. The survey micrograph (G) of caldendrin-IR in the cortex shows that in close neighbourhood to the relatively rarely occurring immunopositive synapses (arrow) many immunonegative synapses (asterisks) can be found. The appearance (staining) of postsynaptic densities in immunonegative synapses (A, B, D, E, G) was similar when comparing them to material obtained from negative controls, which were not incubated with the primary antibody (F).. Experimental description: Twelve-week-old male Sprague - Dawley rats from the local breeding facilities of the Leibniz-Institute were used for all experiments. p. 473

Annotated activities:
1. activity of Cabp1 [electron microscopy, immunodetection assay: PMID 11906216]
   occurs in: postsynaptic density, intracellular component (part of glutamatergic synapse (part of cerebral cortex)) [PMID 11906216]

Gene products: Cabp1